RhoA/ROCK‐1 signaling pathway of mesenchymal stem cells (MSCs)
Effect of Mechanical Strain on Cells Involved in Fracture Healing. Zheng‐wei Duan, et al. Orthop Surg. 2021 Apr;13(2):369-375. PMC7957396, F1

RhoA/ROCK‐1 signaling pathway of mesenchymal stem cells (MSCs). Transmembrane proteins, such as integrins, located on the MSC membrane can sense mechanical stimuli, convert them into mechanical signals, and subsequently transmit them to the G proteins that bind them. The G protein then transmits the signal into the cell to catalyze the transformation of RhoA to an active GTP state. The activation of RhoA triggers the downstream effector molecule ROCK‐1, which mediates the actions of myosin and determines the direction of MSC differentiation.

Automatic matches of the figure's words to Homo sapiens gene names (unchecked): RASA1, RHOA, SLC2A4RG
